# Polycomb repressive complex 1, RING2-PCGF4-CBX7-PHC3 variant
Organism: Homo sapiens
Complex Portal accession: CPX-7553
Also called: RING1B-BMI1-CBX7-PHC3 complex; cPRC1.4 complex; Canonical PRC1 complex

E3 ubiquitin-protein ligase that acts as a transcriptional repressor by mediating the monoubiquitination of Lys-119 of histone H2A, compacting chromatin, stalling RNA polymerase II and transcriptionally silencing genes. CBX7 plays a role in stem cell self-renewal.

Properties: The RNF2 and PCGF components associate through extensive contacts between partially hydrophilic surfaces of their RING fingers, forming a heterodimeric RING ubiquitin ligase. The Ub-like motif in RNF2 binds the CBX protein. Ub-like motifs of PCGF2/4 proteins bind PHC family members. PRC1 aggregates may form in a cooperativity-driven, hierarchical manner, for example through heterodimerization of RING1-RNF2. MBT domain (IPR004092) proteins are often found associated with these complexes.

Gene Ontology: negative regulation of DNA-templated transcription (GO:0045892); histone ubiquitin ligase activity (H2A-K119 specific) (GO:0140862); chromatin (GO:0000785); heterochromatin formation (GO:0031507); PRC1 complex (GO:0035102)

Components:
- CBX7 (Chromobox protein homolog 7, UniProt O95931)
- BMI1 (Polycomb complex protein BMI-1, UniProt P35226)
- PHC3 (Polyhomeotic-like protein 3, UniProt Q8NDX5)
- RNF2 (E3 ubiquitin-protein ligase RING2, UniProt Q99496)

EC: 2.3.2.27
PDB structures: 2H0D, 3GS2, 7ND1
Evidence: biological system reconstruction evidence based on inference from background scientific knowledge used in manual assertion (ECO:0005547)
References: PMID 33202645, PMID 34009336, PMID 34659360, PMID 34680880, PMID 28087428